A biochemical reaction

## Equation
12(S)-HPETE <=> 12-OxoETE + H2O

## Compounds
- H2O (C00001, H2O)
- 12(S)-HPETE (C05965, C20H32O4)
- 12-OxoETE (C14807, C20H30O3)

## Substrate-product pairs
- 12(S)-HPETE / 12-OxoETE (RC03573)

## Pathways
- Arachidonic acid metabolism (map00590)

This reaction is 12(S)-HPETE hydro-lyase.
KEGG reaction R13045

## Enzymes
- hydroperoxy icosatetraenoate dehydratase (EC 4.2.1.152)

## Orthologs
- hydroperoxy icosatetraenoate dehydratase/isomerase (ALOXE3, K18684): human ALOXE3
